CHRM3 (Homo sapiens): relations recorded in Comparative Toxicogenomics Database
Pathway Commons computed the links between genes from records about chemicals. Many just mean that two genes share a chemical or a treatment in the cited papers.

CHRM3 controls production of inositol phosphate [PMID 12379313].
CHRM3 has its expression controlled by NOG [PMID 27188386].
CHRM3 has its state changed by ACHE [PMID 9224827, 9495826, 10069518, 10101037, 12435818, 22240983 and 1 more]; ALB [PMID 9224827, 9495826, 10069518, 10101037, 12435818, 26902639 and 1 more]; BCHE [PMID 9224827, 9495826, 10069518, 10101037, 12435818, 23178380]; BDNF [PMID 9224827, 9495826, 10069518, 10101037, 12435818, 30200437]; CHD8 [PMID 9224827, 9495826, 10069518, 10101037, 12435818, 34259569]; MTHFR [PMID 9224827, 9495826, 10069518, 10101037, 12435818]; PON1 [PMID 9224827, 9495826, 10069518, 10101037, 12435818, 21329748 and 3 more]; SLC22A3 [PMID 15140916, 16263091, 17613726]; SLCO1B1 [PMID 12379313, 12464352, 22022402]; SLURP1 [PMID 9224827, 9495826, 10069518, 10101037, 12435818, 24365495].
CHRM3 is affected by (+)-pilocarpine [PMID 32234387]; 2-[2,3-bis[2-(triethylammonio)ethoxy]phenoxy]ethyl-triethylammonium [PMID 9846649]; 2-palmitoylglycerol [PMID 37199045]; 4-DAMP(1+) [PMID 9846649, 11306684]; Aflatoxin B2 alpha [PMID 30157460]; Arsenic [PMID 25304211]; Arsenic Trioxide [PMID 26705709]; Atropine [PMID 20708676, 31830555]; Licochalcone B [PMID 33647349]; Pipecuronium [PMID 9846649]; S-(1,2-dichlorovinyl)-L-cysteine [PMID 35811015]; Securinine [PMID 32662633]; Tropicamide [PMID 11306684]; acetylcholine [PMID 10101037, 11755166, 15964566, 31830555]; aflatoxin B1 [PMID 20106945, 27153756, 30157460]; all-trans-retinoic acid [PMID 23724009]; arecoline; aristolochic acid A [PMID 33212167]; belinostat [PMID 26272509, 27188386]; benzo[a]pyrene [PMID 27901495, 30157460]; bethanechol; brucine [PMID 9224827, 10069518, 20466821]; calcitriol [PMID 21592394]; caracurine VII; carbachol [PMID 15255942, 15955028, 20708676].
CHRM3 is affected by darifenacin; dimethoate [PMID 15033005]; dorsomorphin [PMID 27188386]; entinostat [PMID 26272509, 27188386]; furtrethonium; guanosine 5'-[beta,gamma-imido]triphosphate [PMID 20708676]; ketamine [PMID 12456425]; lead(0) [PMID 19921347]; lipopolysaccharide [PMID 35811015]; methscopolamine; methylmercury chloride [PMID 28001369]; nickel atom [PMID 24768652, 25583101]; oxotremorine M; oxybutynin; pancuronium [PMID 9846649]; panobinostat [PMID 26272509, 27188386]; paraoxon [PMID 21787676]; poly(amido amine) [PMID 23806026]; potassium chromate [PMID 22714537]; propanal [PMID 26079696]; rocuronium [PMID 9846649]; silicon dioxide [PMID 23806026, 25895662]; sodium arsenite [PMID 28595984, 34032870]; strychnine; sunitinib [PMID 31533062].
CHRM3 is affected by taurolithocholic acid; testosterone [PMID 21592394]; tetrachloromethane [PMID 32234387]; thiopental [PMID 12456425]; tiotropium bromide; tolterodine tartrate; trichostatin A [PMID 24935251, 26272509, 27188386]; valproic acid [PMID 24383497, 24935251, 25979313, 26272509, 27188386]; vecuronium bromide [PMID 9846649]; vorinostat [PMID 26272509, 27188386]; zinc oxide [PMID 20708676]; zinc sulfate [PMID 16330358].